Organism: Magnetococcus marinus (strain ATCC BAA-1437 / JCM 17883 / MC-1)

Sub-pathway: (R)-pantoate from 3-methyl-2-oxobutanoate
Step 1 of 2: 3-methyl-2-oxobutanoate hydroxymethyltransferase, gene panB (Mmc1_0040), UniProt A0L3M6, EC 2.1.2.11
  (6R)-5,10-methylene-5,6,7,8-tetrahydrofolate + 3-methyl-2-oxobutanoate + H2O = 2-dehydropantoate + (6S)-5,6,7,8-tetrahydrofolate [RHEA:11824]
  Cofactors: Mg(2+)
  Location: Cytoplasm
  Evidence for the pathway: by sequence model

Sub-pathway: (R)-pantothenate from (R)-pantoate and beta-alanine
Step 1 of 1: Pantothenate synthetase, gene panC (Mmc1_0039), UniProt A0L3M5, EC 6.3.2.1
  (R)-pantoate + beta-alanine + ATP = (R)-pantothenate + AMP + diphosphate + H(+) [RHEA:10912]
  Location: Cytoplasm
  Function: Catalyzes the condensation of pantoate with beta-alanine in an ATP-dependent reaction via a pantoyl-adenylate intermediate.
  Evidence for the pathway: by sequence model

Pathway: (R)-pantothenate biosynthesis (cofactor biosynthesis) in Magnetococcus marinus (strain ATCC BAA-1437 / JCM 17883 / MC-1).
